Pathway figure: Tumor microenvironment pathways: Cross regulation in breast cancer metastasis
Paper: Tumor microenvironment pathways: Cross regulation in breast cancer metastasis. Rama Rao Malla, et al. Genes Dis. 2022 Mar;9(2):310-324. PMC8843880, F2

Caption: Cross regulation of TME pathways. NF-kB signaling inhibits Wnt signaling, activate Notch signaling, overexpress Shh, reduces β-catenin activity in protective mechanism and stimulates β-catenin expression in oncogenic mechanism. Notch signaling pathway decreases Hh signaling, targets Wnt/β-catenin signaling, suppresses Wnt/β-catenin target genes and activates exosomal miRNA-223. Hes 1, a Notch protein suppresses GLI1 expression. Hh pathway regulates Jagged 2. Wnt pathway inhibits NF-kB activity, overexpress β-catenin, activates βTrCP expression and activates GLI1 via β-catenin. Exosomal miRNAs regulates Notch, Wnt and Hh signaling via GSK. Exosomal miRNA-146 activates NF-kB signaling via Notch.
